Kinetic measurements of one enzymatic reaction
Bacillus subtilis: NADPH dehydrogenase (EC 1.6.99.1), namA (P54550). Source: Structural and functional impairment of an Old Yellow Enzyme homologue upon affinity tag incorporation (PMID 15249051).
  - forward direction; recombinant; pH 7.5, 25 °C; kcat/Km(trans-2-Hexenal) 630 M^-1 s^-1, concentration(unknown compound) 1.03e-07 M, kcat 1.17 s^-1, Km(trans-2-Hexenal) 0.001853 M, concentration(NADPH) 0.0001 M

Reaction: H+ + NADPH + trans-2-Hexenal <-> NADP+ + Hexanal (SABIO-RK)
MetaNetX Reaction: MNXR141738
Rhea Reaction: 50779 50777 50778 50776